Organism: Homo sapiens
Source: HPA subcellular, main location

Members (440):
- ABHD15, ABITRAM, ADD2, ADH4, ADIRF, ADISSP, ADK, AGAP2, AKR1C2, AKR1C3, AKR1C4, ALKBH5, ANKLE1, ANKRD23, ANKRD36, ANKRD36B, ANKRD36C, ANKRD37, ANKRD42, ANKRD50, ANKS4B, AP5S1, APAF1, APOBEC3F, APOBEC3G, APOBEC3H, APRT, ARHGAP22, ARHGAP27, ARL2BP, ARL4A, ARMC5, ASIC3, ATF7, ATG4B, ATG4C, ATXN7, ATXN7L1, B4GALNT4, BEX4, BICDL1, BIRC3, BRD7, BTF3L4, C11orf96, C19orf73, C1QTNF1, C1R, C1orf21, C1orf216
- C9orf40, CABIN1, CAMK1D, CAMK1G, CAP2, CAPNS1, CAPZB, CASP14, CBFB, CBR3, CCDC9B, CCNA2, CCNG2, CCNI2, CCNQ, CCNT2, CCSER2, CDC20, CDC6, CDCA7, CDK1, CDK17, CDK4, CDK6, CDKN2C, CEP162, CERKL, CHML, CHPF2, CIAO2A, CIAO2B, CIPC, CLNS1A, CMIP, CNDP2, COMMD5, COMMD8, COPA, COPS9, CPEB1, CPNE3, CPNE4, CRABP2, CRYZL1, CSNK1E, CSTA, CTNNBIP1, CUEDC2, CUL1, CUTC
- DAPK3, DBNDD2, DCTD, DCTPP1, DCUN1D3, DDI2, DEF8, DENND2D, DGKE, DHPS, DHX36, DIP2C, DMKN, DOCK1, DOCK10, DPF1, DTX1, DTX3L, DUSP10, DUSP14, DUSP6, DXO, ECD, EDF1, EEF1AKMT2, EEF1AKMT4, EEF1AKMT4-ECE2, EEF1E1, EFCAB13, EIF3A, EIF4EBP1, ELP5, ELP6, ENTPD8, EPB42, EPGN, ERAP1, ERCC6L2, ERI3, EXOSC4, FABP1, FABP4, FADD, FAM13C, FAM186B, FAM76A, FAN1, FBRSL1, FBXO10, FBXO2
- FBXO32, FBXO41, FBXO7, FDXACB1, FES, FGD3, FOXS1, FXYD1, FXYD6, GABARAPL2, GALK2, GBP2, GCLM, GEMIN7, GEMIN8, GET4, GFOD1, GK5, GLI1, GLMN, GMFB, GMFG, GMIP, GNAL, GPN1, GRAP2, GRB14, HAUS2, HDAC10, HDDC3, HIF3A, HLX, HMGCS1, HNMT, HRAS, HROB, HSFY2, HSPA4, HUWE1, IARS1, IFI35, IGDCC4, IL17RA, IL1RN, INSYN1, INTS12, IPO7, IQSEC3, IRS1, ITPA
- KALRN, KIAA1217, KIF5A, KLHL25, KLHL7, KRTCAP3, LANCL2, LARP7, LCMT1, LGALS3, LMBRD2, LMCD1, LRRC14, LRRC14B, LRRC75B, LRRN3, LUZP2, LXN, LYPD5, LYPLA1, LYPLA2, MAGEC1, MAP2K3, MAP3K2, MAPK15, MAPK1IP1L, MAPK7, MAPKAPK5, MASP1, MAST4, MCTP2, MDM2, MEA1, MEF2B, METTL3, MEX3B, MFSD14B, MFSD6, MIER2, MIS18A, MKRN1, MKRN2, MLLT11, MPP3, MRI1, MSI1, MSL2, MSRA, MTCL3, MTMR7
- MTRFR, MTRR, MUC20, MYOZ2, NAB2, NANOS1, NBPF4, NBPF6, NCAPD2, NDN, NEDD4, NEDD9, NEK6, NEMF, NFATC2, NFATC3, NFKB2, NFS1, NISCH, NKX3-1, NLRP1, NMI, NMRK1, NOL3, NPLOC4, NR3C1, NRBF2, NRIP2, NRK, NUAK2, NUBP2, NXT2, OAS1, OAS3, OASL, ORAI3, OSBPL1A, OSBPL7, OSGIN1, PARK7, PARP9, PCBP2, PCED1A, PCOLCE2, PDE8B, PGM3, PIGL, PIGX, PIK3AP1, PIK3R3
- PIP5K1C, PKIG, PLEKHA5, PMM2, PNPLA8, PNPO, POU1F1, PPP2R5C, PRM1, PRMT2, PRMT5, PRPSAP2, PSMA4, PSMB6, PSMC1, PSMC3, PSMC4, PSMC6, PSMD5, PTHLH, PWWP3A, PXDNL, R3HDM1, RAC1, RAD54B, RALGPS2, RASGRP4, RBM38, RBM47, RERG, RNASEH1, RNF187, RPP14, RUVBL2, S100A11, S100A2, SAE1, SASH1, SDCBP, SDR39U1, SEC14L1, SELENOK, SELENOM, SGSM2, SH3D19, SH3TC2, SHOC2, SKIC8, SKP2, SLC15A1
- SLC39A10, SMAD1, SMAD4, SMC1B, SMIM20, SOCS4, SPATA12, SPATA24, SPIN4, SPIRE1, SPR, SPRR4, SPRYD3, SRI, SRPK1, SRPK2, SS18L1, SSC5D, SSRP1, SSU72, STAT1, STAT3, STAT6, STOX2, STRADA, STUB1, STXBP1, SUPT6H, SWI5, SYNJ1, SYT17, SZRD1, TACC2, TAOK2, TARS2, TBC1D22B, TCF4, TEX15, TFE3, THAP4, THBD, TMEM51, TMTC1, TMX2, TNIP3, TRIM11, TRIM25, TRIM26, TRIM65, TRIM68
- TRMT2A, TUBD1, TXK, TXN, UBA6, UBALD1, UBE2G1, UBE2L3, UBE2L5, UBE2Z, UBL4A, UCHL3, UCHL5, UCP3, UFD1, UFSP2, UROD, USP13, USP16, USP45, USP5, VCP, VWA3B, WBP2, WDR26, WDR77, XIAP, ZBTB2, ZFP3, ZFP82, ZNF114, ZNF14, ZNF155, ZNF260, ZNF276, ZNF280D, ZNF436, ZNF449, ZNF488, ZNF746

Category: Cytosol;Nucleoplasm